Pathway: riboflavin biosynthesis
Organism: Staphylococcus aureus (strain NCTC 8325 / PS 47)

Class: Cofactor biosynthesis

Sub-pathway: riboflavin from 2-hydroxy-3-oxobutyl phosphate and 5-amino-6-(D-ribitylamino)uracil
Step 1 of 2: 6,7-dimethyl-8-ribityllumazine synthase, gene ribH (SAOUHSC_01886), UniProt Q2FXG2, EC 2.5.1.78
  (2S)-2-hydroxy-3-oxobutyl phosphate + 5-amino-6-(D-ribitylamino)uracil = 6,7-dimethyl-8-(1-D-ribityl)lumazine + phosphate + 2 H2O + H(+) [RHEA:26152]
  Evidence for the pathway: by sequence model
